Reactions and enzymes of one metabolic pathway
- enoyl-CoA hydratase (EC 4.2.1.17) [Homo sapiens HADHA, ECHS1, EHHADH; Mus musculus Hadha, Echs1, Ehhadh; Escherichia coli K-12 fadB, fadJ, paaF; Arabidopsis thaliana AIM1, ECHIA, At4g16800, MFP2; Bacillus subtilis subsp. subtilis str. 168 fadB]: 5-Carboxy-2-pentenoyl-CoA + H2O <=> (3S)-3-Hydroxyadipyl-CoA
   note: natural substrates
   ids: KEGG R06942; MetaCyc RXN-2425; BRENDA BS417838
- 3-hydroxybutyryl-CoA dehydrogenase (EC 1.1.1.157) [Bacillus subtilis subsp. subtilis str. 168 mmgB]; 3-hydroxyacyl-CoA dehydrogenase (EC 1.1.1.35) [Homo sapiens EHHADH, HSD17B10, HADH; Mus musculus Ehhadh, Hsd17b10, Hadh; Escherichia coli K-12 fadB, fadJ; Arabidopsis thaliana AIM1, MFP2; Bacillus subtilis subsp. subtilis str. 168 fadN]: (3S)-3-hydroxyadipyl-CoA + NAD+ = 3-oxoadipyl-CoA + NADH + H+
   note: natural substrates
   ids: KEGG R06941; MetaCyc RXN0-2044; BRENDA BS417822
Gene names in square brackets are Swiss-Prot proteins with that EC number.

Pathway: adipate degradation (BRENDA pathway; reactions matched in BKMS-react)